One subsystem of OptFlux repository model iFap484, a genome-scale metabolic model of Faecalibacterium prausnitzii: 13 reactions and 12 genes.

reaction | equation | compartment | EC | gene rule | PMID
L-serine deaminase | L-Serine_C3H7NO3 -> Ammonium_H3N + Pyruvate_C3H4O3 | cytosol | 4.3.1.17 | FAEPRAA2165_00209 and FAEPRAA2165_00210 | - Closed in the default model.
L-allo-Threonine Aldolase | L-Allo-threonine_C4H9NO3 -> Glycine_C2H5NO2 + Acetaldehyde_C2H4O | cytosol | 4.1.2.5 | FAEPRAA2165_00658 | -
homoserine kinase | ATP_C10H16N5O13P3 + L-Homoserine_C4H9NO3 -> ADP_C10H15N5O10P2 + H+ + O-Phospho-L-homoserine_C4H10NO6P | cytosol | 2.7.1.39 | FAEPRAA2165_02143 | -
threonine synthase | H2O_H2O + O-Phospho-L-homoserine_C4H10NO6P -> Phosphate_H3O4P + L-Threonine_C4H9NO3 | cytosol | 4.2.3.1 | FAEPRAA2165_02385 | -
Threonine aldolase | L-Threonine_C4H9NO3 -> Glycine_C2H5NO2 + Acetaldehyde_C2H4O | cytosol | 4.1.2.5 | FAEPRAA2165_00658 | -
aspartate-semialdehyde dehydrogenase | Phosphate_H3O4P + NADP+_C21H28N7O17P3 + L-Aspartate 4-semialdehyde_C4H7NO3 <-> H+ + NADPH_C21H30N7O17P3 + 4-Phospho-L-aspartate_C4H8NO7P | cytosol | 1.2.1.11 | FAEPRAA2165_02314 | -
L-allo-threonine dehydrogenase | NADP+_C21H28N7O17P3 + L-Allo-threonine_C4H9NO3 <-> H+ + NADPH_C21H30N7O17P3 + L-2-Amino-3-oxobutanoate_C4H7NO3 | cytosol | 4.1.2.5 | FAEPRAA2165_00658 | -
homoserine dehydrogenase (NADPH) | NADP+_C21H28N7O17P3 + L-Homoserine_C4H9NO3 <-> H+ + NADPH_C21H30N7O17P3 + L-Aspartate 4-semialdehyde_C4H7NO3 | cytosol | 1.1.1.3 | FAEPRAA2165_02144 | -
Hydroxypyruvate reductase (NADPH) | H+ + NADPH_C21H30N7O17P3 + Hydroxypyruvate_C3H4O4 -> NADP+_C21H28N7O17P3 + (R)-Glycerate_C3H6O4 | cytosol | 1.1.1.81 | FAEPRAA2165_02915 | -
aspartate kinase | ATP_C10H16N5O13P3 + L-Aspartate_C4H7NO4 <-> ADP_C10H15N5O10P2 + 4-Phospho-L-aspartate_C4H8NO7P | cytosol | 2.7.2.4 | FAEPRAA2165_02142 | -
phosphoserine transaminase | L-Glutamate_C5H9NO4 + 3-Phosphohydroxypyruvate_C3H5O7P -> 2-Oxoglutarate_C5H6O5 + O-Phospho-L-Serine_C3H8NO6P | cytosol | 2.6.1.52 | FAEPRAA2165_00422 | -
Hydroxypyruvate reductase (NADPH) | H+ + NADH_C21H29N7O14P2 + Hydroxypyruvate_C3H4O4 -> NAD+_C21H27N7O14P2 + (R)-Glycerate_C3H6O4 | cytosol | 1.1.1.29 | FAEPRAA2165_01388 | -
phosphoglycerate dehydrogenase | NAD+_C21H27N7O14P2 + 3-Phospho-D-glycerate_C3H7O7P -> H+ + NADH_C21H29N7O14P2 + 3-Phosphohydroxypyruvate_C3H5O7P | cytosol | 1.1.1.95 | FAEPRAA2165_00423 | -

Subsystem: Glycine and Serine and Threonine